EC 1.1.5.5: alcohol dehydrogenase (quinone) (BRENDA) (part 3 of 4)
Reaction: ethanol + ubiquinone = acetaldehyde + ubiquinol

Protein in Komagataeibacter europaeus: adhA (Q44002) (strains VA and DSM 6160, gene adh) [Trcek 2006]; studied in [Trcek 2007, Yakushi 2010]
Natural substrates and products in Komagataeibacter europaeus: high alcohol dehydrogenase activity in the Gluconacetobacter europaeus cells and high acetic acid stability of the purified enzyme represent two of the unique features that enable this species to grow and stay metabolically active at extremely high concentrations of acetic acid [Trcek 2006]; the enzyme is involved in the cellular adaptation mechanism to high acetic acid concentrations, overview [Trcek 2007]; ethanol + ubiquinone -> acetaldehyde + ubiquinol [Yakushi 2010]; broad substrate specificity of PQQ-ADH [Yakushi 2010]
Substrates and products in Komagataeibacter europaeus: ethanol + 2,6-dichlorophenol indophenol -> acetaldehyde + reduced 2,6-dichlorophenol indophenol (with phenazine methosulfonate) [Trcek 2006]
Cofactors in Komagataeibacter europaeus: pyrroloquinoline quinone (dependent on) [Trcek 2006, Trcek 2007]; pyrroloquinoline quinone [Yakushi 2010]
Activators (+) in Komagataeibacter europaeus: acetic acid induces the enzyme [Trcek 2007]
Specific activity in Komagataeibacter europaeus: 179 µmol/min/mg (purified enzyme) [Trcek 2006]
Function in Komagataeibacter europaeus: metabolism (ethanol is oxidized to acetic acid by a sequential action of PQQ-ADH and membrane-bound aldehyde dehydrogenase, EC 1.1.1.2, reducing ubiquinone in the cytoplasmic membrane, overview) [Yakushi 2010]; physiological function (PQQ-ADH functions as the primary dehydrogenase in the ethanol oxidation respiratory chain. The PQQ-ADH has a central role in vinegar production by the organism) [Yakushi 2010]
Localisation in Komagataeibacter europaeus: membrane [Trcek 2006, Trcek 2007]
Source tissue in Komagataeibacter europaeus: cell culture (the cells show high enzyme activity) [Trcek 2006]; cell culture (the cells are able to grow on up to 10% acetic acid, expression analysis, overview) [Trcek 2007]
Subunits in Komagataeibacter europaeus: dimer (1 * 72000 + 1 * 45000, SDS-PAGE) [Trcek 2006]; trimer (1 * 72000, subunit I, + 1 * 45000, subunit II, SDS-PAGE) [Yakushi 2010]
Molecular weight in Komagataeibacter europaeus: 45000 Da (1 * 72000 + 1 * 45000, SDS-PAGE) [Trcek 2006]; 72000 Da (1 * 72000 + 1 * 45000, SDS-PAGE) [Trcek 2006]; 45000 Da (1 * 72000, subunit I, + 1 * 45000, subunit II, SDS-PAGE) [Yakushi 2010]; 72000 Da (1 * 72000, subunit I, + 1 * 45000, subunit II, SDS-PAGE) [Yakushi 2010]
pH optimum in Komagataeibacter europaeus: 7 (assay at) [Trcek 2006, Trcek 2007]
Cloning in Komagataeibacter europaeus: gene adh, DNA and amino acid sequence determination and analysis, sequence comparisons [Trcek 2006]
Purification in Komagataeibacter europaeus: native enzyme from strain V3, by anion exchange and hydroxylapatite chromatography [Trcek 2006]
Application in Komagataeibacter europaeus: applications of PQQ-ADH in bioelectrocatalyst for biosensors and biofuel cells, amperometric determination of ethanol is a potential application for the PQQ-ADH electrode, overview [Yakushi 2010]
Names used in Komagataeibacter europaeus: ADHI [Trcek 2006]; PQQ-dependent ADH [Trcek 2006]; PQQ-dependent alcohol dehydrogenase [Trcek 2007]; PQQ-ADH [Yakushi 2010]; pyrroquinoline quinone-dependent alcohol dehydrogenase [Yakushi 2010]

Protein in Pseudogluconobacter saccharoketogenes: adh (Q93RE9) [Rozeboom 2015]
Substrates and products in Pseudogluconobacter saccharoketogenes: D-galactose + 2,6-dichlorophenolindophenol -> ? + reduced 2,6-dichlorophenolindophenol (85% activity compared to D-glucose) [Rozeboom 2015]; D-glucose + 2,6-dichlorophenolindophenol -> ? + reduced 2,6-dichlorophenolindophenol (100% activity) [Rozeboom 2015]; D-mannose + 2,6-dichlorophenolindophenol -> ? + reduced 2,6-dichlorophenolindophenol (77% activity compared to D-glucose) [Rozeboom 2015]; D-sorbitol + 2,6-dichlorophenolindophenol -> ? + reduced 2,6-dichlorophenolindophenol (9.0% activity compared to D-glucose) [Rozeboom 2015]; D-xylose + 2,6-dichlorophenolindophenol -> ? + reduced 2,6-dichlorophenolindophenol (130% activity compared to D-glucose) [Rozeboom 2015]; ethanol + 2,6-dichlorophenolindophenol -> acetaldehyde + reduced 2,6-dichlorophenolindophenol (16% activity compared to D-glucose) [Rozeboom 2015]; ethyleneglycol + 2,6-dichlorophenolindophenol -> ? + reduced 2,6-dichlorophenolindophenol (109% activity compared to D-glucose) [Rozeboom 2015]; isopropanol + 2,6-dichlorophenolindophenol -> propionaldehyde + reduced 2,6-dichlorophenolindophenol (121% activity compared to D-glucose) [Rozeboom 2015]; L-sorbose + 2,6-dichlorophenolindophenol -> ? + reduced 2,6-dichlorophenolindophenol (0.6% activity compared to D-glucose) [Rozeboom 2015]; maltotetraose + 2,6-dichlorophenolindophenol -> ? + reduced 2,6-dichlorophenolindophenol (24% activity compared to D-glucose) [Rozeboom 2015]; maltotriose + 2,6-dichlorophenolindophenol -> ? + reduced 2,6-dichlorophenolindophenol (31% activity compared to D-glucose) [Rozeboom 2015]; methanol + 2,6-dichlorophenolindophenol -> formaldehyde + reduced 2,6-dichlorophenolindophenol (3.0% activity compared to D-glucose) [Rozeboom 2015]; methyl-alpha-D-glucopyranoside + 2,6-dichlorophenolindophenol -> ? + reduced 2,6-dichlorophenolindophenol (5% activity compared to D-glucose) [Rozeboom 2015]; n-butanol + 2,6-dichlorophenolindophenol -> butyraldehyde + reduced 2,6-dichlorophenolindophenol (241% activity compared to D-glucose) [Rozeboom 2015]; n-propanol + 2,6-dichlorophenolindophenol -> propionaldehyde + reduced 2,6-dichlorophenolindophenol (120% activity compared to D-glucose) [Rozeboom 2015]; propan-1,2,3-triol + 2,6-dichlorophenolindophenol -> ? + reduced 2,6-dichlorophenolindophenol (25% activity compared to D-glucose) [Rozeboom 2015]; rac-1,2-propanediol + 2,6-dichlorophenolindophenol -> ? + reduced 2,6-dichlorophenolindophenol (128% activity compared to D-glucose) [Rozeboom 2015]
Substrates and products in Pseudogluconobacter saccharoketogenes: rac-2-methyl-2,4-pentanediol + 2,6-dichlorophenolindophenol -> ? + reduced 2,6-dichlorophenolindophenol (164% activity compared to D-glucose) [Rozeboom 2015]; xylitol + 2,6-dichlorophenolindophenol -> ? + reduced 2,6-dichlorophenolindophenol (20% activity compared to D-glucose) [Rozeboom 2015]
Metals and ions in Pseudogluconobacter saccharoketogenes: Ca2+ (contains calcium) [Rozeboom 2015]; Zn2+ (contains zinc) [Rozeboom 2015]
Inhibitors (-) in Pseudogluconobacter saccharoketogenes: Zinc acetate (7% residual activity at 20 mM) [Rozeboom 2015]
Crystal structure in Pseudogluconobacter saccharoketogenes: hanging drop vapor diffusion method, using 18 -21% (w/v) PEG550 MME and 20 mM zinc acetate in 100 mM PCB buffer (sodium propionate, sodium cacodylate and bis-Tris propane, pH 6.0-7.0) [Rozeboom 2015]
Cloning in Pseudogluconobacter saccharoketogenes: expressed in Pichia pastoris [Rozeboom 2015]
Purification in Pseudogluconobacter saccharoketogenes: Q-Sepharose HP column chromatography and Superdex75 gel filtration [Rozeboom 2015]
Names used in Pseudogluconobacter saccharoketogenes: PQQ-ADH [Rozeboom 2015]; QADH [Rozeboom 2015]; quinone-dependent alcohol dehydrogenase [Rozeboom 2015]

Protein in Acetobacter sp.: isolated in Thailand [Shinagawa 2006]
Substrates and products in Acetobacter sp.: ethanol + ferricyanide -> acetaldehyde + ferrocyanide (about 40% of the activity with n-butanol) [Shinagawa 2006]; iso-propanol + ferricyanide -> propan-2-one + ferrocyanide (about 10% of the activity with n-butanol) [Shinagawa 2006]; n-butanol + ferricyanide -> n-butanal + ferrocyanide [Shinagawa 2006]; n-pentanol + ferricyanide -> n-pentanal + ferrocyanide (about 45% of the activity with n-butanol) [Shinagawa 2006]; n-propanol + ferricyanide -> n-propanal + ferrocyanide (about 95% of the activity with n-butanol) [Shinagawa 2006]
Cofactors in Acetobacter sp.: heme (the two subunits of 78000 Da and 55000 Da contain cytochrome c) [Shinagawa 2006]; pyrroloquinoline quinone [Shinagawa 2006]
Specific activity in Acetobacter sp.: 293 µmol/min/mg (purified native enzyme) [Shinagawa 2006]
Localisation in Acetobacter sp.: membrane [Shinagawa 2006]
Source tissue in Acetobacter sp.: culture condition:glycerol-grown cell [Shinagawa 2006]
Subunits in Acetobacter sp.: x * 78000 + x * 55000 + x * 18000, SDS-PAGE [Shinagawa 2006]
Molecular weight in Acetobacter sp.: 18000 Da (x * 78000 + x * 55000 + x * 18000, SDS-PAGE) [Shinagawa 2006]; 55000 Da (x * 78000 + x * 55000 + x * 18000, SDS-PAGE) [Shinagawa 2006]; 78000 Da (x * 78000 + x * 55000 + x * 18000, SDS-PAGE) [Shinagawa 2006]
pH optimum in Acetobacter sp.: 5-6 [Shinagawa 2006]
Temperature optimum in Acetobacter sp.: 40 °C [Shinagawa 2006]
Temperature range in Acetobacter sp.: 25-50 °C (25°C: about 75% of maximal activity, 50°C: about 60% of maximal activity) [Shinagawa 2006]
pH stability in Acetobacter sp.: 3-9 (stable at 6°C, overnight) [Shinagawa 2006]; 10 (at 6°C, overnight, about 75% inactivation) [Shinagawa 2006]; 11 (at 6°C, overnight, complete inactivation) [Shinagawa 2006]
Thermal stability in Acetobacter sp.: 40 °C (10 min, stable) [Shinagawa 2006]; 45 °C (10 min, about 50% loss of activity) [Shinagawa 2006]; 50 °C (10 min, 95% loss of activity) [Shinagawa 2006]
Purification in Acetobacter sp.: native enzyme 130fold from membranes of glycerol-grown cells by two different steps of anion exchange chromatography, solubilization with 0.1% Triton X-100 or Tween 20, copurification with a cytochrome c [Shinagawa 2006]
Names used in Acetobacter sp.: formaldehyde-oxidizing enzyme [Shinagawa 2006]

Protein in Komagataeibacter intermedius: adh (Q335V9) (adh, fragment; gene adh) [Trcek 2006]; genes adhA and adhB, encoding the two subunits [Yakushi 2010]
Natural substrates and products in Komagataeibacter intermedius: the enzyme activity is correlated with resistance to acetic acid, due to lower enzyme activity in the organism, the growth of Gluconacetobacter intermedius on high acetic acid concentrations is limited, overview [Trcek 2006]; ethanol + ubiquinone -> acetaldehyde + ubiquinol [Yakushi 2010]; broad substrate specificity of PQQ-ADH [Yakushi 2010]
Substrates and products in Komagataeibacter intermedius: ethanol + 2,6-dichlorophenol indophenol -> acetaldehyde + reduced 2,6-dichlorophenol indophenol (with phenazine methosulfonate) [Trcek 2006]
Cofactors in Komagataeibacter intermedius: pyrroloquinoline quinone (dependent on) [Trcek 2006]; pyrroloquinoline quinone [Yakushi 2010]
Specific activity in Komagataeibacter intermedius: 192 µmol/min/mg (purified enzyme) [Trcek 2006]
Function in Komagataeibacter intermedius: metabolism (ethanol is oxidized to acetic acid by a sequential action of PQQ-ADH and membrane-bound aldehyde dehydrogenase, EC 1.1.1.2, reducing ubiquinone in the cytoplasmic membrane, overview) [Yakushi 2010]; physiological function (PQQ-ADH functions as the primary dehydrogenase in the ethanol oxidation respiratory chain. The PQQ-ADH has a central role in vinegar production by the organism) [Yakushi 2010]
Localisation in Komagataeibacter intermedius: membrane [Trcek 2006]
Subunits in Komagataeibacter intermedius: dimer (1 * 72000 + 1 * 45000, SDS-PAGE) [Trcek 2006]; trimer (1 * 72000, subunit I, + 1 * 45000, subunit II, SDS-PAGE) [Yakushi 2010]
Molecular weight in Komagataeibacter intermedius: 45000 Da (1 * 72000 + 1 * 45000, SDS-PAGE) [Trcek 2006]; 72000 Da (1 * 72000 + 1 * 45000, SDS-PAGE) [Trcek 2006]; 45000 Da (1 * 72000, subunit I, + 1 * 45000, subunit II, SDS-PAGE) [Yakushi 2010]; 72000 Da (1 * 72000, subunit I, + 1 * 45000, subunit II, SDS-PAGE) [Yakushi 2010]
pH optimum in Komagataeibacter intermedius: 7 (assay at) [Trcek 2006]
Cloning in Komagataeibacter intermedius: gene adh, DNA and amino acid sequence determination and analysis, sequence comparisons [Trcek 2006]
Purification in Komagataeibacter intermedius: native enzyme from strain JK3, by anion exchange and hydroxylapatite chromatography [Trcek 2006]
Application in Komagataeibacter intermedius: applications of PQQ-ADH in bioelectrocatalyst for biosensors and biofuel cells, amperometric determination of ethanol is a potential application for the PQQ-ADH electrode, overview [Yakushi 2010]
Names used in Komagataeibacter intermedius: PQQ-dependent ADH [Trcek 2006]; PQQ-ADH [Yakushi 2010]; pyrroquinoline quinone-dependent alcohol dehydrogenase [Yakushi 2010]

Protein in Gluconacetobacter polyoxogenes: studied in [Toyama 2004]; genes adhA and adhB, encoding the two subunits [Yakushi 2010]
Natural substrates and products in Gluconacetobacter polyoxogenes: ethanol + ubiquinone -> acetaldehyde + ubiquinol [Yakushi 2010]; broad substrate specificity of PQQ-ADH [Yakushi 2010]
Substrates and products in Gluconacetobacter polyoxogenes: the quinohemoprotein is able to oxidize alcohols, structure-function relationship, overview [Toyama 2004]
Cofactors in Gluconacetobacter polyoxogenes: heme c (type III ADH is a quinohemoprotein able to oxidize alcohols) [Toyama 2004]; pyrroloquinoline quinone (PQQ, type III ADH is a quinohemoprotein able to oxidize alcohols, PQQ binding structure and electron transfer reaction, overview) [Toyama 2004]; pyrroloquinoline quinone [Yakushi 2010]
Function in Gluconacetobacter polyoxogenes: metabolism (ethanol is oxidized to acetic acid by a sequential action of PQQ-ADH and membrane-bound aldehyde dehydrogenase, EC 1.1.1.2, reducing ubiquinone in the cytoplasmic membrane, overview) [Yakushi 2010]; physiological function (PQQ-ADH functions as the primary dehydrogenase in the ethanol oxidation respiratory chain. The PQQ-ADH has a central role in vinegar production by the organism) [Yakushi 2010]
Localisation in Gluconacetobacter polyoxogenes: membrane [Toyama 2004]
Subunits in Gluconacetobacter polyoxogenes: structure-function relationship, overview [Toyama 2004]; dimer (1 * 72000, subunit I, + 1 * 44000, subunit II, SDS-PAGE) [Yakushi 2010]
Molecular weight in Gluconacetobacter polyoxogenes: 44000 Da (1 * 72000, subunit I, + 1 * 44000, subunit II, SDS-PAGE) [Yakushi 2010]; 72000 Da (1 * 72000, subunit I, + 1 * 44000, subunit II, SDS-PAGE) [Yakushi 2010]
Cloning in Gluconacetobacter polyoxogenes: sequence comparisons, phylogenetic tree [Toyama 2004]
Application in Gluconacetobacter polyoxogenes: applications of PQQ-ADH in bioelectrocatalyst for biosensors and biofuel cells, amperometric determination of ethanol is a potential application for the PQQ-ADH electrode, overview [Yakushi 2010]
Names used in Gluconacetobacter polyoxogenes: quinohemoprotein alcohol dehydrogenase [Toyama 2004]; PQQ-ADH [Yakushi 2010]; pyrroquinoline quinone-dependent alcohol dehydrogenase [Yakushi 2010]

Protein in Frateuria aurantia: genes adhA and adhB encoding subunits I and II [Treek 2013]
Natural substrates and products in Frateuria aurantia: ethanol + ubiquinone -> acetaldehyde + ubiquinol [Treek 2013]
Substrates and products in Frateuria aurantia: substrate specificity, overview [Treek 2013]
Cofactors in Frateuria aurantia: pyrroloquinoline quinone (dependent on) [Treek 2013]
Specific activity in Frateuria aurantia: 3 µmol/min/mg (enzyme in cell membranes, pH 4.5, 20°C) [Treek 2013]
Function in Frateuria aurantia: evolution (high similarity between genes encoding subunits I and II of PQQ-ADH) [Treek 2013]
Localisation in Frateuria aurantia: membrane (bound) [Treek 2013]
Subunits in Frateuria aurantia: heterodimer (1 * 72000 + 1 * 45000, SDS-PAGE) [Treek 2013]
Molecular weight in Frateuria aurantia: 45000 Da (1 * 72000 + 1 * 45000, SDS-PAGE) [Treek 2013]; 72000 Da (1 * 72000 + 1 * 45000, SDS-PAGE) [Treek 2013]
pH optimum in Frateuria aurantia: 4.5 [Treek 2013]
pH range in Frateuria aurantia: 3-6 (strong decrease of activity at pH levels below pH 4 and above pH 5.5, and no activity at pH 2.0 and pH 7.0, activity range, profile overview) [Treek 2013]
Temperature optimum in Frateuria aurantia: 20 °C [Treek 2013]
Temperature range in Frateuria aurantia: 10-50 °C (activity range, profile overview. No activity above 50°C, maximum activity at 20°C) [Treek 2013]
Cloning in Frateuria aurantia: genes adhA and adhB, encoding subunits I and II, DNA and amino acid sequence determination and analysis,phylogenetic tree [Treek 2013]
Purification in Frateuria aurantia: native enzyme from membranes by anion exchange and cation exchange chromatography, followed by hydroxyapatite chromatography, to near homogeneity [Treek 2013]
Names used in Frateuria aurantia: PQQ-ADH [Treek 2013]; PQQ-dependent alcohol dehydrogenase [Treek 2013]; pyrroloquinoline quinone-dependent alcohol dehydrogenase [Treek 2013]

Protein in Acetobacter aceti: adhA (P18278) [Toyama 2004, Cozier 1995b, Quintero 2009]
Substrates and products in Acetobacter aceti: the quinohemoprotein is able to oxidize alcohols, structure-function relationship, overview [Toyama 2004]; in ADH, electrons pass from PQQH2 to a heme c on the same quinohemoprotein subunit, and then to ubiquinone in the membrane by way of a separate cytochrome c subunit in the three-component membrane complex, ovreview [Cozier 1995b]
Cofactors in Acetobacter aceti: heme c (type III ADH is a quinohemoprotein able to oxidize alcohols) [Toyama 2004]; pyrroloquinoline quinone (PQQ, type III ADH is a quinohemoprotein able to oxidize alcohols, PQQ binding structure and electron transfer reaction, overview) [Toyama 2004]; heme c [Cozier 1995b]; an NAD(P)-independent enzyme [Cozier 1995b]; pyrroloquinoline quinone (PQQ, the PQQ ring is sandwiched between the indole ring of Trp245 and the two sulfur atoms of the disulfide ring structure) [Cozier 1995b]
Metals and ions in Acetobacter aceti: Fe2+ (a heme protein) [Cozier 1995b]
Localisation in Acetobacter aceti: membrane [Toyama 2004, Cozier 1995b]
Subunits in Acetobacter aceti: structure-function relationship, overview [Toyama 2004]
Cloning in Acetobacter aceti: sequence comparisons, phylogenetic tree [Toyama 2004]
Application in Acetobacter aceti: analysis (adhA expression is related to the ability to oxidize and grow on ethanol. Differential expression of pyrroloquinoline quinonealcohol dehydrogenase could be a marker to analyse both growth and oxidation ability in some acetic acid bacteria, especially those of the genus Acetobacter) [Quintero 2009]
Names used in Acetobacter aceti: quinohemoprotein alcohol dehydrogenase [Toyama 2004]; quinohaemoprotein alcohol dehydrogenase [Cozier 1995b]; PQQalcohol dehydrogenase [Quintero 2009]; pyrroloquinoline quinonealcohol dehydrogenase [Quintero 2009]

Protein in Acetobacter lovaniensis: genes adhA, adhB, and adhS encoding the three subunits [Yakushi 2010]
Natural substrates and products in Acetobacter lovaniensis: ethanol + ubiquinone -> acetaldehyde + ubiquinol [Yakushi 2010]; broad substrate specificity of PQQ-ADH [Yakushi 2010]
Cofactors in Acetobacter lovaniensis: heme c [Yakushi 2010]; pyrroloquinoline quinone [Yakushi 2010]
Function in Acetobacter lovaniensis: metabolism (ethanol is oxidized to acetic acid by a sequential action of PQQ-ADH and membrane-bound aldehyde dehydrogenase, EC 1.1.1.2, reducing ubiquinone in the cytoplasmic membrane, overview. Model for the intramolecular electron transport of PQQ-ADH, overview) [Yakushi 2010]; physiological function (PQQ-ADH functions as the primary dehydrogenase in the ethanol oxidation respiratory chain. The PQQ-ADH has a central role in vinegar production by the organism. The subunit III seems to work as a molecular chaperone for folding and/or maturation of the subunit I) [Yakushi 2010]
Localisation in Acetobacter lovaniensis: the subunit III exists freely in the periplasmic space besides in the PQQ-ADH complex on the cytoplasmic membrane [Yakushi 2010]
Subunits in Acetobacter lovaniensis: trimer (1 * 72000, subunit I, + 1 * 50000, subunit II, + 1 * 15000, subunit III, SDS-PAGE) [Yakushi 2010]
Molecular weight in Acetobacter lovaniensis: 15000 Da (1 * 72000, subunit I, + 1 * 50000, subunit II, + 1 * 15000, subunit III, SDS-PAGE) [Yakushi 2010]; 50000 Da (1 * 72000, subunit I, + 1 * 50000, subunit II, + 1 * 15000, subunit III, SDS-PAGE) [Yakushi 2010]; 72000 Da (1 * 72000, subunit I, + 1 * 50000, subunit II, + 1 * 15000, subunit III, SDS-PAGE) [Yakushi 2010]
pH range in Acetobacter lovaniensis: PQQ-ADH has ubiquinone reductase activity at acidic pH 4.0-5.0 [Yakushi 2010]
Application in Acetobacter lovaniensis: applications of PQQ-ADH in bioelectrocatalyst for biosensors and biofuel cells, amperometric determination of ethanol is a potential application for the PQQ-ADH electrode, overview [Yakushi 2010]
Names used in Acetobacter lovaniensis: PQQ-ADH [Yakushi 2010]; pyrroquinoline quinone-dependent alcohol dehydrogenase [Yakushi 2010]

Protein in Azoarcus sp.: genes exaA2 and exaA3 [Krause 2011]
Natural substrates and products in Azoarcus sp.: ethanol + ubiquinone -> acetaldehyde + ubiquinol [Krause 2011]
Cofactors in Azoarcus sp.: pyrroloquinoline quinone (dependent on) [Krause 2011]
Function in Azoarcus sp.: malfunction (exaA2 and exaA3 mutants are less competitive than the wild type during colonization of rice roots) [Krause 2011]; physiological function (ethanol is an important carbon source for the endophytic life of Azoarcus sp. in Oryza sativa roots) [Krause 2011]
Variants in Azoarcus sp.: disruption of genes exaA2 and exaA3 [Krause 2011]
Cloning in Azoarcus sp.: genes exaA2 and exaA3, DNA and amino acid sequence determination and analysis, expression in Escherichia coli [Krause 2011]
Names used in Azoarcus sp.: ExaA2 [Krause 2011]; ExaA3 [Krause 2011]; pyrrolo-quinoline quinone-dependent alcohol dehydrogenase [Krause 2011]

Names used in unnamed organism: ADH IIB [Toyama 2003]; quinoprotein ethanol dehydrogenase [Kay 2004, Schrover 1993, Rupp 1988, Kay 2006b, Kay 2005]; alcohol dehydrogenase polypropylene glycol dehydrogenase PPG-DH [Tachibana 2003]; quinoprotein ADH [Chinnawirotpisan 2003]; ADH-IIB ADH-IIG [Toyama 2005]; ADH IIB PQQ-dependent alcohol oxidase type II quinohemoprotein alcohol dehydrogenase [Matsushita 1999]; quinoprotein methanol dehydrogenase [Richardson 1992, Matsushita 1993, Zheng 1997]; MDH membrane quinohaemoprotein alcohol dehydrogenase quinoprotein methanol dehydrogenase [Cozier 1995a]; ADD [Shibata 2001]

Protein in Acetobacter pasteurianus SKU1108: studied in [Toyama 2004, Kanchanarach 2010]; genes adhA, adhB, and adhS encoding the three subunits [Yakushi 2010]; genes adhA, adhB, and adhS, encding subunits I , II, and III, respectively [Masud 2010]
Natural substrates and products in Acetobacter pasteurianus SKU1108: by the defect of type III ADH in Acetobacter pasteurianus SKU1108, the strain turns out to grow even better than the wild strain in ethanol containing medium, where two NAD-dependent ADHs, present in only a small amount in the wild-type strain, are dramatically increased in the cytoplasm, concomitant to the increase of the key enzyme activities in TCA and glyoxylate cycles [Toyama 2004]; ethanol + ubiquinone -> acetaldehyde + ubiquinol [Kanchanarach 2010, Yakushi 2010, Masud 2010]; broad substrate specificity of PQQ-ADH [Yakushi 2010]
Substrates and products in Acetobacter pasteurianus SKU1108: the quinohemoprotein is able to oxidize alcohols, structure-function relationship, overview [Toyama 2004]; PQQ-ADH has a Q-1 reductase activity at acidic pH 4.0-5.0 [Yakushi 2010]

Protein in Acidomonas methanolica JCM 6891: studied in [Frebortova 1998]; genes adhA, adhB, and adhS, encoding the three subunits [Yakushi 2010]
Natural substrates and products in Acidomonas methanolica JCM 6891: ethanol + ubiquinone-1 -> acetaldehyde + ubiquinol-1 [Frebortova 1998]; ethanol + ubiquinone -> acetaldehyde + ubiquinol [Yakushi 2010]; broad substrate specificity of PQQ-ADH [Yakushi 2010]
Substrates and products in Acidomonas methanolica JCM 6891: ethanol + ferricyanide -> acetaldehyde + ferrocyanide (electrons extracted from ethanol at PQQ site are transferred to ubiquinone via heme c in subunit I and two of the three hemes c in subunit II) [Frebortova 1998]; ethanol + ubiquinone-1 -> acetaldehyde + ubiquinol-1 (electrons extracted from ethanol at PQQ site are transferred to ubiquinone via heme c in subunit I and two of the three hemes c in subunit II) [Frebortova 1998]; PQQ-ADH has a Q-1 reductase activity at acidic pH 4.0-5.0 [Yakushi 2010]

Protein in Pseudomonas sp.: studied in [Gvozdev 2012]
Natural substrates and products in Pseudomonas sp.: ethanol + ubiquinone -> acetaldehyde + ubiquinol [Gvozdev 2012]
Cofactors in Pseudomonas sp.: pyrroloquinoline quinone (i.e. PQQ or 4,5-dihydro-4,5-dioxo-1H-pyrrolo[2,3f]quinoline-2,7,9-tricarboxylic acid) [Gvozdev 2012]
Metals and ions in Pseudomonas sp.: Ca2+ (required, two ions, one bound in the active site, and one away from the active site near the N-terminus of the molecule. Dimensions of the active site cavity are provided by the stabilization of the spatial enzyme structure by the second Ca2+ ion) [Gvozdev 2012]
Subunits in Pseudomonas sp.: homodimer (two alpha-subunits) [Gvozdev 2012]; the enzyme shows a propeller structure, QEDH contains a disulfide structure that is similar to the analogous structure in QMDH, EC 1.1.2.8 [Gvozdev 2012]
Names used in Pseudomonas sp.: PQQ-dependent ethanol dehydrogenase [Gvozdev 2012]; quinone-dependent alcohol dehydrogenase [Gvozdev 2012]

References:
[Toyama 2003] Toyama, H.; Fujii, T.; Aoki, N.; Matsushita, K.; Adachi, O. Molecular cloning of quinohemoprotein alcohol dehydrogenase, ADH IIB, from Pseudomonas putida HK5 (2003), Biosci. Biotechnol. Biochem., 67, 1397-1400.
[Kay 2004] Kay, C.W.; Mennenga, B.; Gorisch, H.; Bittl, R. Characterisation of the PQQ cofactor radical in quinoprotein ethanol dehydrogenase of Pseudomonas aeruginosa by electron paramagnetic resonance spectroscopy (2004), FEBS Lett., 564, 69-72.
[Tachibana 2003] Tachibana, S.; Kuba, N.; Kawai, F.; Duine, J.A.; Yasuda, M. Involvement of a quinoprotein (PQQ-containing) alcohol dehydrogenase in the degradation of polypropylene glycols by the bacterium Stenotrophomonas maltophilia (2003), FEMS Microbiol. Lett., 218, 345-349.
[Chinnawirotpisan 2003] Chinnawirotpisan, P.; Theeragool, G.; Limtong, S.; Toyama, H.; Adachi, O.; Matsushita, K. Quinoprotein alcohol dehydrogenase is involved in catabolic acetate production, while NAD-dependent alcohol dehydrogenase in ethanol assimilation in Acetobacter pasteurianus SKU1108 (2003), J. Biosci. Bioeng., 96, 564-571.
[Schrover 1993] Schrover, J.M.; Frank, J.; van Wielink, J.E.; Duine, J.A. Quaternary structure of quinoprotein ethanol dehydrogenase from Pseudomonas aeruginosa and its reoxidation with a novel cytochrome c from this organism (1993), Biochem. J., 290, 123-127.
[Rupp 1988] Rupp, M.; Gorisch, H. Purification, crystallisation and characterization of quinoprotein ethanol dehydrogenase from Pseudomonas aeruginosa (1988), Biol. Chem. Hoppe-Seyler, 369, 431-439.
[Toyama 2005] Toyama, H.; Chen, Z.W.; Fukumoto, M.; Adachi, O.; Matsushita, K.; Mathews, F.S. Molecular cloning and structural analysis of quinohemoprotein alcohol dehydrogenase ADH-IIG from Pseudomonas putida HK5 (2005), J. Mol. Biol., 352, 91-104.
[Kay 2006b] Kay, C.W.; Mennenga, B.; Goerisch, H.; Bittl, R. Substrate binding in quinoprotein ethanol dehydrogenase from Pseudomonas aeruginosa studied by electron-nuclear double resonance (2006), Proc. Natl. Acad. Sci. USA, 103, 5267-5272.
[Matsushita 1999] Matsushita, K.; Yamashita, T.; Aoki, N.; Toyama, H.; Adachi, O. Electron transfer from quinohemoprotein alcohol dehydrogenase to blue copper protein azurin in the alcohol oxidase respiratory chain of Pseudomonas putida HK5 (1999), Biochemistry, 38, 6111-6118.
[Kay 2005] Kay, C.W.; Mennenga, B.; G๖risch, H.; Bittl, R. Substrate-binding in quinoprotein ethanol dehydrogenase from Pseudomonas aeruginosa studied by electron paramagnetic resonance at 94 GHz (2005), J. Am. Chem. Soc., 127, 7974-7975.
[Trcek 2006] Trcek, J.; Toyama, H.; Czuba, J.; Misiewicz, A.; Matsushita, K. Correlation between acetic acid resistance and characteristics of PQQ-dependent ADH in acetic acid bacteria (2006), Appl. Microbiol. Biotechnol., 70, 366-373.
[Toyama 2004] Toyama, H.; Mathews, F.S.; Adachi, O.; Matsushita, K. Quinohemoprotein alcohol dehydrogenases: structure, function, and physiology (2004), Arch. Biochem. Biophys., 428, 10-21.
[Richardson 1992] Richardson, I.W.; Anthony, C. Characterization of mutant forms of the quinoprotein methanol dehydrogenase lacking an essential calcium ion (1992), Biochem. J., 287, 709-715.
[Cozier 1995a] Cozier, G.E.; Giles, I.G.; Anthony, C. The structure of the quinoprotein alcohol dehydrogenase of Acetobacter aceti modelled on that of methanol dehydrogenase from Methylobacterium extorquens (1995), Biochem. J., 308 (Pt 2), 375-379.
[Matsushita 1993] Matsushita, K.; Takahashi, K.; Adachi, O. A novel quinoprotein methanol dehydrogenase containing an additional 32-kilodalton peptide purified from Acetobacter methanolicus: identification of the peptide as a MoxJ product (1993), Biochemistry, 32, 5576-5582.
[Frebortova 1998] Frebortova, J.; Matsushita, K.; Arata, H.; Adachi, O. Intramolecular electron transport in quinoprotein alcohol dehydrogenase of Acetobacter methanolicus: a redox-titration study (1998), Biochim. Biophys. Acta, 1363, 24-34.
[Shinagawa 2006] Shinagawa, E.; Toyama, H.; Matsushita, K.; Tuitemwong, P.; Theeragool, G.; Adachi, O. A novel type of formaldehyde-oxidizing enzyme from the membrane of Acetobacter sp. SKU 14 (2006), Biosci. Biotechnol. Biochem., 70, 850-857.
[Trcek 2007] Trcek, J.; Jernejc, K.; Matsushita, K. The highly tolerant acetic acid bacterium Gluconacetobacter europaeus adapts to the presence of acetic acid by changes in lipid composition, morphological properties and PQQ-dependent ADH expression (2007), Extremophiles, 11, 627-635.
[Shibata 2001] Shibata, T.; Ishii, Y.; Noguchi, Y.; Yamada, H.; Saito, Y.; Yamashita, M. Purification and molecular characterization of a quinoprotein alcohol dehydrogenase from Pseudogluconobacter saccharoketogenes IFO 14464 (2001), J. Biosci. Bioeng., 92, 524-531.
[Zheng 1997] Zheng, Y.J.; Bruice, T.C. Conformation of coenzyme pyrroloquinoline quinone and role of Ca2+ in the catalytic mechanism of quinoprotein methanol dehydrogenase (1997), Proc. Natl. Acad. Sci. USA, 94, 11881-11886.
[Cozier 1995b] Cozier, G.E.; Giles, I.G.; Anthony, C. The structure of the quinoprotein alcohol dehydrogenase of Acetobacter aceti modelled on that of methanol dehydrogenase from Methylobacterium extorquens (1995), Biochem. J., 308, 375-379.
[Quintero 2009] Quintero, Y.; Poblet, M.; Guillamon, J.M.; Mas, A. Quantification of the expression of reference and alcohol dehydrogenase genes of some acetic acid bacteria in different growth conditions (2009), J. Appl. Microbiol., 106, 666-674.
[Kanchanarach 2010] Kanchanarach, W.; Theeragool, G.; Yakushi, T.; Toyama, H.; Adachi, O.; Matsushita, K. Characterization of thermotolerant Acetobacter pasteurianus strains and their quinoprotein alcohol dehydrogenases (2010), Appl. Microbiol. Biotechnol., 85, 741-751.
[Yakushi 2010] Yakushi, T.; Matsushita, K. Alcohol dehydrogenase of acetic acid bacteria: structure, mode of action, and applications in biotechnology (2010), Appl. Microbiol. Biotechnol., 86, 1257-1265.
[Treek 2013] Treek, J.; Matsushita, K. A unique enzyme of acetic acid bacteria, PQQ-dependent alcohol dehydrogenase, is also present in Frateuria aurantia (2013), Appl. Microbiol. Biotechnol., 97, 7369-7376.
[Gvozdev 2012] Gvozdev, A.; Tukhvatullin, I.; Gvozdev, R. Quinone-dependent alcohol dehydrogenases and FAD-dependent alcohol oxidases (2012), Biochemistry, 77, 843-856.
[Masud 2010] Masud, U.; Matsushita, K.; Theeragool, G. Cloning and functional analysis of adhS gene encoding quinoprotein alcohol dehydrogenase subunit III from Acetobacter pasteurianus SKU1108 (2010), Int. J. Food Microbiol., 138, 39-49.
[Krause 2011] Krause, A.; Bischoff, B.; Miche, L.; Battistoni, F.; Reinhold-Hurek, B. Exploring the function of alcohol dehydrogenases during the endophytic life of Azoarcus sp. strain BH72 (2011), Mol. Plant Microbe Interact., 24, 1325-1332.
[Rozeboom 2015] Rozeboom, H.J.; Yu, S.; Mikkelsen, R.; Nikolaev, I.; Mulder, H.J.; Dijkstra, B.W. Crystal structure of quinone-dependent alcohol dehydrogenase from Pseudogluconobacter saccharoketogenes. A versatile dehydrogenase oxidizing alcohols and carbohydrates (2015), Protein Sci., 24, 2044-2054.